Organism: Escherichia coli str. K-12 substr. MG1655
Source: Abasy Atlas
Method: natural decomposition of the regulatory network into locally independent modules

Genes:
- uhpA: UhpA transcriptional activator

Regulatory module: Module M56.45: carbohydrate transport
Enriched processes: carbohydrate transport (GO:0008643, q = 3.9e-02)
